MNXR99397: Fatty-acid biosynthesis (n-C16:0ACP)

Reaction: malonyl-CoA + myristoyl-[acyl-carrier protein] + 2 NADPH = CO2 + 2 NADP(+) + CoA + palmitoyl-[acyl-carrier protein] + H2O
Not balanced or not checked.

The same reaction in each source database:
- BiGG FAS160ACP (Fatty-acid biosynthesis (n-C16:0ACP)): CO2 CO2 + Coenzyme A + H2O H2O + 2 Nicotinamide adenine dinucleotide phosphate + Palmitoyl-ACP (n-C16:0ACP) = 3 H+ + Malonyl CoA C24H33N7O19P3S + Myristoyl-ACP (n-C14:0ACP) + 2 Nicotinamide adenine dinucleotide phosphate - reduced
